HLA-DPB1
Organism: Homo sapiens
Protein name: HLA class II histocompatibility antigen, DP beta 1 chain

Receptors in cell-cell communication lists:
1. CD4 (T-cell surface glycoprotein CD4): listed by CellChatDB (via LIANA), CellChatDB v2, LIANA consensus, NicheNet v2, OmniPath ligrecextra; MHC-II signalling; cell-cell contact; KEGG: hsa04514; stimulation
2. LAG3 (Lymphocyte activation gene 3 protein): listed by ICELLNET (via LIANA), ICELLNET v2, LIANA consensus, NicheNet v2; Checkpoint: Lag3; PMID 26927206, 22437870